MNXR164527: geissoschizine dehydrogenase

Reaction: (16R,19E)-isositsirikine + NADP(+) = H(+) + (19E)-geissoschizine + NADPH
Mass and charge balanced.
Compounds:
- (16R,19E)-isositsirikine (MNXM101476; chebi:70508), C21H26N2O3, charge 0, SMILES C/C=C1/CN2CCC3=C(NC4=C3C=CC=C4)[C@@H]2C[C@@H]1[C@H](CO)C(=O)OC
- NADP(+) (MNXM5; chebi:58349), C21H25N7O17P3, charge -3, SMILES NC(=O)C1=CC=C[N+]([C@@H]2O[C@H](COP(=O)([O-])OP(=O)([O-])OC[C@H]3O[C@@H](N4C=NC5=C4N=CN=C5N)[C@H](OP(=O)([O-])[O-])[C@@H]3O)[C@@H](O)[C@H]2O)=C1
- H(+) (MNXM1; mnx:PROTON), H, charge 1, SMILES [H+]
- (19E)-geissoschizine (MNXM733705; chebi:17037), C21H24N2O3, charge 0, SMILES C/C=C1/CN2CCC3=C(NC4=CC=CC=C43)[C@@H]2C[C@@H]1/C(=C/O)C(=O)OC
- NADPH (MNXM738702; chebi:57783), C21H26N7O17P3, charge -4, SMILES NC(=O)C1=CN([C@@H]2O[C@H](COP(=O)([O-])OP(=O)([O-])OC[C@H]3O[C@@H](N4C=NC5=C4N=CN=C5N)[C@H](OP(=O)([O-])[O-])[C@@H]3O)[C@@H](O)[C@H]2O)C=CC1
EC numbers: 1.3.1.36 (geissoschizine dehydrogenase)

The same reaction in each source database:
- MetaCyc RXN-19981: (16R,19E)-isositsirikine + NADP+ <= 19E-geissoschizine + NADPH + H+
- Rhea 83839: (19E)-geissoschizine + NADPH + H(+) = (16R,19E)-isositsirikine + NADP(+)
